Organism: Homo sapiens

Regulation collected from pathway and interaction resources:
CDK5 (Cyclin-dependent kinase 5) activates [this gene product] [REACH, RLIMS-P, SIGNOR, Sparser; PMID 25189171, 25628530, 34814918]
NEDD4 (E3 ubiquitin-protein ligase NEDD4) inhibits [this gene product] [BioGRID, HINT, SIGNOR; PMID 24340059, 11598133, 21765395]
PRKCQ (Protein kinase C theta type) activates [this gene product] [HPRD, PhosphoSite, REACH, SIGNOR, iPTMnet; PMID 18796635, 22888329]
ATM (Serine-protein kinase ATM) acts on [this gene product] [SPIKE; PMID 17525332]
BTRC+CUL1+SKP1 complex inhibits [this gene product] [SIGNOR; PMID 24290981]
CSNK1A1 (Casein kinase I isoform alpha) inhibits [this gene product] [PhosphoSite, SIGNOR, iPTMnet; PMID 24290981]
IKBKB (Inhibitor of nuclear factor kappa-B kinase subunit beta) inhibits [this gene product] [PhosphoSite, REACH, SIGNOR, Sparser, iPTMnet; PMID 24290981]
MAGI2 (Membrane-associated guanylate kinase, WW and PDZ domain-containing protein 2) acts on [this gene product] [DOMINO, HPRD, PDZBase, SPIKE; PMID 10548487]
AR (Androgen receptor) regulates transcription of [this gene product] [HTRIdb; PMID 20610535]
FOXP3 (Forkhead box protein P3) regulates transcription of [this gene product] [HTRIdb; PMID 20554955]
Phosphorylation at Ser960 by PRKCQ [HPRD, PhosphoSite, REACH, SIGNOR; PMID 18796635, 22888329]
Phosphorylation at Ser1124 by CDK5 [REACH, RLIMS-P, SIGNOR, Sparser; PMID 25189171, 25628530, 34814918]
Phosphorylation at Ser1244 by CSNK1A1 [PhosphoSite, SIGNOR; PMID 24290981]
Phosphorylation at Ser1248 by CSNK1A1 [PhosphoSite, SIGNOR; PMID 24290981]
Phosphorylation at Ser1254 by IKBKB [PhosphoSite, REACH, Sparser; PMID 24290981]
Binding partners, no direction known: HSPA1A [SPIKE; PMID 20936779]; KIF5A [SPIKE; PMID 20936779]; KIF5B [SPIKE; PMID 20936779]; MOB4 [SPIKE; PMID 20936779]; MT-ATP8 [SPIKE; PMID 20936779]; RAP2B [HINT, HPRD; PMID 10608883, 10934204]; YWHAZ [HINT, SPIKE; PMID 15161933, 35271311]

Intercellular roles and location: intracellular, plasma membrane, tight junction

Target: RAPGEF2
Identifier: Q9Y4G8
Protein name: Rap guanine nucleotide exchange factor 2